CIR1: pathway-derived functional interactions
Reactome functional interaction network. Organism: Homo sapiens.

- CIR1 inhibits (-) [inhibition] HES4, HES5, HEYL, MAML1.
- CIR1 inhibits (-) and is acted on by [catalysis, inhibition] NOTCH1, NOTCH3.